EC 1.2.3.1: aldehyde oxidase (BRENDA) (part 3 of 10)
Reaction: an aldehyde + H2O + O2 = a carboxylate + H2O2
Source tissue in Mus musculus: epidermis [Kishore 1980, Vila 2004]; brain [Kurosaki 1999, Garattini 2008]; liver (male liver has about 7fold higher content of enzyme than that in female, gender specific regulation in the hepatic tissue) [Kurosaki 1999]; lung [Kurosaki 1999, Garattini 2008]; spinal cord [Kurosaki 1999]; liver [Yoshihara 1997, Tatsumi 1987, Kitamura 1984a, Stanulovic 1971, Huang 1999, Al-Salmy 2002, Vila 2004, Klecker 2006, Yang 2005, Mahro 2011, Coelho 2012, Zhang 2018]; olfactory gland (selectively expressed in Bowman's glands) [Kurosaki 2004]; skin [Kurosaki 2004, Vila 2004]; Hepa-1 cell (hepatoma cell line, induction of enzyme isoform AOX1 by 2,3,7,8-tetrachlorodibenzo-p-dioxin) [Rivera 2005]; liver (enzyme isoform AOX1 and ite homologue AOH1 are induced by 2,3,7,8-tetrachlorodibenzo-p-dioxin) [Rivera 2005]; brain (AOH2 and AOH3 mRNAs are expressed in the brain at much lower levels than AOX1 and AOH1) [Garattini 2008]; central nervous system [Garattini 2008]; ear (richest source of AOH2 mRNA in the adult mouse is the inner ear) [Garattini 2008]; esophagus (AOH2 is also present) [Garattini 2008]; esophagus (AOX1 mRNA is particularly abundant in the epithelial layer) [Garattini 2008]; eye (AOH2) [Garattini 2008]; head (AOH2 and AOH3) [Garattini 2008]; heart [Garattini 2008]; liver (AOH2 is also present. Aldehyde oxidase activity shows higher levels in male than female adult mice) [Garattini 2008]; liver (the AOH1 transcript is already detectable in newborn mice) [Garattini 2008]; liver (the AOX1 transcript takes time to appear and is measurable only in the fully developed animal) [Garattini 2008]; AOH2 is abundant in the Harderian gland. AOH3 is restricted to the Bowman's gland [Garattini 2008]; neck (AOH2 and AOH3) [Garattini 2008]; pancreas (AOH2) [Garattini 2008]; skin (AOH2) [Garattini 2008]; testis [Garattini 2008]; zygote (very large amounts of AOH2 are predicted to be present during the early stages of development and specifically in the zygote) [Garattini 2008]; 3T3-L1 cell (preadipocytes have a very low expression of AOX1, in 2 days differentiated cells AOX1 is induced and is not further upregulated in 3, 7 and 9 days differentiated cells. AOX1 mRNA is nearly four-fold higher in 2 days differentiated cells when compared to preadipocytes and doubles from days 2 to 6) [Weigert 2008]; no activity in liver [Kadam 2008]
Variants in Mus musculus: AOH2 knock-out mice are viable and transmit the genetic deficit in a mendelian fashion [Garattini 2008]; knock-down of isoform AOX1 by siRNA impairs adipogenesis and reduces adiponectin release [Weigert 2008]; E1265Q (catalytically inactive, residue E1265 initiates the base-catalyzed mechanism of substrate oxidation) [Schumann 2009]; M884R (drastic decrease in the oxidation of aldehydes, with no increase in the oxidation of purine substrates) [Schumann 2009]; V806E (drastic decrease in the oxidation of aldehydes, with no increase in the oxidation of purine substrates) [Schumann 2009]; V806E/M884R (catalytically inactive) [Schumann 2009]; A807V (does not affect the kinetic constants with smaller substrates like benzaldehyde or phthalazine, but affinity for bulkier substrates like phenanthridine decreases, whereas the catalytic efficiency is slightly raised) [Coelho 2012]; E1266Q (complete loss of activity with different N-heterocyclic compounds as substrates, 60% reduction of enzyme activity with benzaldehyde) [Coelho 2012]; K889H (23fold decrease in the catalytic efficiency using benzaldehyde and phthalazine as substrates, but the Km-values remain the same) [Coelho 2012]; Y885M (kinetic constants remain mainly the same with small hydrophobic substrates like benzaldehyde and phthalazine, bulkier substrates like phenanthridine or more charged substrates like N1-methylnicotinamide are converted with higher efficiency) [Coelho 2012]; F1014I (amino acid exchange in the active site) [Mahro 2013]; F1014L (amino acid exchange in the active site, 10fold increase in molybdenim content) [Mahro 2013]; F1014V (amino acid exchange in the active site) [Mahro 2013]; F776K/A807E/D878L/L881S/Y885R/K889H/P1015T/Y1019L (all residues in the first coordination sphere around the substrate are exchanged to their counterparts in bovine xanthine oxidoreductase. Mutant shows activity towards benzaldehyde, phthalazine and hypoxanthine) [Mahro 2013]; F776K/A807E/D878L/L881S/Y885R/P1015T/Y1019L (all residues in the first coordination sphere around the substrate except K889 are exchanged to their counterparts in bovine xanthine oxidoreductase, mutant is devoid of activity towards most substrates tested, while allopurinnol is oxidized at a low rate) [Mahro 2013]; exchange of several residues in the active site to the ones found in other Aox homologues in mouse or to residues present in bovine xanthine oxidoreductase. Conversion of Aox3 to an xanthine oxidoreductase is achieved exchanging eight residues in the active site. Exchange of the iron-sulfur clusters FeSI, FeSII and both FeSI/FeSII by the corresponding domains of isoform Aox1 results in a decrease in catalytic activity with all substrates tested and both electron acceptor dichlorophenol indophenol and O2 [Mahro 2013]
Variants in Mus musculus: P1015A (amino acid exchange in the active site) [Mahro 2013]; P1015G (amino acid exchange in the active site) [Mahro 2013]; I1018K (activities roughly similar to wild-type) [Kuecuekgoeze 2018]; I1018S (KM is decreased 1.5-3fold, while the kcat values overall mainly remain unaffected with all substrates) [Kuecuekgoeze 2018]; M1088T (the kcat values are significantly increased by about 3fold, mutant displays a lower molybdenum saturation of around 35%) [Kuecuekgoeze 2018]; M1088V (the kcat values are reduced to half of the activities of the wild-type enzyme, while the KM values mainly remain unchanged or are also 50% reduced) [Kuecuekgoeze 2018]; V1016F (about 80% decrease in the activity, with a lower molybdenum saturation of around 35%) [Kuecuekgoeze 2018]; V1016I (about 80% decrease in the activity) [Kuecuekgoeze 2018]; V1016L (about 80% decrease in the activity) [Kuecuekgoeze 2018]
Subunits in Mus musculus: x * 150000, SDS-PAGE [Kurosaki 1999, Kuecuekgoeze 2017]; dimer (alpha2, 2 * 138000, SDS-PAGE) [Yoshihara 1997]; dimer (2 * 145000, SDS-PAGE) [Huang 1999]; x * 150000, immunoblotting [Kurosaki 2004]; homodimer (2 * 150000, gel filtration) [Mahro 2011]; homodimer (each monomer comprises 1335 residues and can be divided into three major domains, a small 20000 Da N-terminal domain that harbors the two FeS clusters and connects to the 40000 Da FAD binding domain and finally the C-terminal 90000 Da domain containing the Moco binding site, with the molybdenum catalytic center) [Coelho 2012]
Molecular weight in Mus musculus: 150000 Da (x * 150000, SDS-PAGE) [Kurosaki 1999]; 138000 Da (alpha2, 2 * 138000, SDS-PAGE) [Yoshihara 1997]; 265000 Da (non-denaturating PAGE) [Yoshihara 1997]; 145000 Da (2 * 145000, SDS-PAGE) [Huang 1999]; 300000 Da (gel filtration) [Huang 1999]; 150000 Da (x * 150000, immunoblotting) [Kurosaki 2004]; 150000 Da (SDS-PAGE, native and recombinant protein, degradation products of 130000, 80000, 70000, and 55000 Da in case of purified recombinant mAOX3) [Mahro 2011]; 300000 Da (gel filtration, native and recombinant mAOX3) [Mahro 2011]
pH optimum in Mus musculus: 8.5 [Kishore 1980]; 7.4 (assay at) [Yoshihara 1997]; 7.4 [Kitamura 1984a]; 7.5 [Stanulovic 1971]
Temperature optimum in Mus musculus: 25 °C (benzaldehyde assay at) [Yoshihara 1997]; 37 °C [Kitamura 1984a, Stanulovic 1971]
Crystal structure in Mus musculus: vast majority of the crystallization trials performed using the recombinant protein, usable data set of crystals of native mAOX3 with a resolution of 2.9 A [Mahro 2011]; to 2.9 A resolution, used for elucidation of putative reaction mechanism of aldehyde oxidases [Coelho 2012]; molecular modeling. The structures of the isoforms Aox1 to Aox4 are highly preserved and even more conserved than their amino acid sequences. The binding site is composed by a highly conserved region of the Mo center and ligands, and by residues Gln722, Lys889, Arg917 and Ser1085 (mAOX3 numbering), and by a region, which is different among the several isoforms and is located just above the conserved region. The binding site conserved region is also composed by Phe919 (mAOX3 numbering) and by at least one or two hydrophobic residues containing aromatic rings in their side chains (His, Tyr and Phe) [Cerqueira 2015]; molecular modeling. The structures of the isoforms Aox1 to Aox4 are highly preserved and even more conserved than their amino acid sequences. The binding site is composed by a highly conserved region of the Mo center and ligands, and by residues Gln722, Lys889, Arg917 and Ser1085 (mAOX3 numbering), and by a region, which is different among the several isoforms and is located just above the conserved region. The binding site conserved region is also composed by Phe919 (mAOX3 numbering) and by at least one or two hydrophobic residues containing aromatic rings in their side chains (His, Tyr and Phe). The mAOX1 isoform has the wider specificity region with a variety of polar and charged amino acids [Cerqueira 2015]
Cloning in Mus musculus: transfection into HC11 mouse mammary epithelial cell line [Kurosaki 1999]; expression in Escherichia coli [Huang 1999, Schumann 2009]; cloning of cDNA [Kurosaki 2004]; AOX1 expressed in Escherichia coli [Garattini 2008]; cDNA of mAOX3 cloned from mouse CD1 liver into pMMA1 plasmid and expression as an N-terminal fusion protein with a His6 tag, coexpression with mMCSF, heterologous expression in Escherichia coli [Mahro 2011]; expression in Escheirchia coli [Kuecuekgoeze 2017]
Purification in Mus musculus: to homogeneity, chromatography techniques [Huang 1999]; 55°C, ammonium sulfate, Mono Q [Kurosaki 2004]; 55°C, ammonium sulfate, Benzmidine-Sepharose, Mono Q [Vila 2004]; recombinant mAOX3 purified using sequential Ni-NTA chromatography and size exclusion chromatography, a chemical sulfuration step performed to further increase the activity of the enzyme 1.4fold and after coexpression with mMCSF and chemical sulfuration, 30% of recombinant mAOX3 exists in the catalytically active form, native mAOX3 purified by ammonium sulfate precipitation with 50% saturation, benzamidine Sepharose chromatography and a linear NaCl gradient on a 5/5 FPLC Mono Q column [Mahro 2011]; mAOX3 purified from CD1 mouse liver as well as from a heterologous expression system from Escherichia coli, recombinant mAOX3 expressed as an N-terminal fusion protein with a His6 tag [Coelho 2012]; recombinant enzyme, simplified two-step purification method using Ni-NTA and size-exclusion chromatography [Kuecuekgoeze 2017]
Application in Mus musculus: variations in the levels of aldehyde oxidase activity in different strains of experimental animals [Garattini 2008]; variations in the levels of aldehyde oxidase activity in different strains of experimental animals. Gender-specific regulation of AOH1 by androgens and estrogens [Garattini 2008]; variations in the levels of aldehyde oxidase activity in different strains of experimental animals. Gender-specific regulation of AOX1 and AOH1 by androgens and estrogens [Garattini 2008]; variations in the levels of aldehyde oxidase activity in different strains of experimental animals. Gender-specific regulation of AOX1 by androgens and estrogens [Garattini 2008]
Names used in Mus musculus: AO [Kurosaki 1999, Yoshihara 1997, Al-Salmy 2002]; AOH3 [Kurosaki 2004, Garattini 2008]; AHO2 [Vila 2004]; AOH1 [Vila 2004, Garattini 2008]; AOX1 [Vila 2004, Garattini 2008, Cerqueira 2015, Kuecuekgoeze 2017]; Retinal oxidase [Yang 2005]; aldehyde oxidase 1 [Garattini 2008]; aldehyde oxidase 3 [Garattini 2008]; aldehyde oxidase 3-like 1 [Garattini 2008]; aldehyde oxidase 4 [Garattini 2008]; AOH2 [Garattini 2008]; mAOX3 [Mahro 2011, Coelho 2012]; AOX3 [Coelho 2012, Mahro 2013, Kuecuekgoeze 2017]; mouse liver aldehyde oxidase 3 [Coelho 2012]; AOX2 [Cerqueira 2015, Kuecuekgoeze 2017]; AOX4 [Kuecuekgoeze 2017]

Protein in Homo sapiens: studied in [Al-Salmy 2001, Obach 2004, Klecker 2006, Dick 2005, Yamaguchi 2007, Garattini 2008, Graessler 2007, Alfaro 2009, Weigert 2008, Zientek 2010, Dalvie 2010, Hutzler 2012, Barr 2013, Barr 2015, Xu 2017a, Nirogi 2014, Zhang 2018]; Japanese children [Tayama 2007a]; AOX1 (Q06278) [Sigruener 2007, Choughule 2015, Ferreira 2020, Montefiori 2017, Ogiso 2018, Paragas 2017]
Natural substrates and products in Homo sapiens: enzyme plays an important role in the biotransformation of drugs and xenobiotics, e.g. antiviral, antimalarial and antitumour compounds and nicotine [Al-Salmy 2001]
Substrates and products in Homo sapiens: 5-fluoropyrimidine + H2O + O2 -> 5-fluorouracil + H2O2 [Al-Salmy 2001]; benzaldehyde + H2O + O2 -> benzoic acid + H2O2 [Al-Salmy 2001]; N-[(2-dimethylamino)ethyl] acridine-4-carboxamide + H2O + O2 -> N-[(2-dimethylamino)ethyl] acridine-4-carboxamide-9(10H)-acridone + H2O2 [Al-Salmy 2001]; phthalazine + O2 + H2O -> 1-phthalazinone + H2O2 [Obach 2004]; zebularine + H2O + O2 -> uridine + H2O2 (product: major catabolic route for oral antitumor agent zebularine) [Klecker 2006]; imidacloprid + H2O + O2 + N-methylnicotinamide -> nitroso-imidacloprid + amino-imidacloprid + H2O2 + ? (product: in presence of N-methylnicotinamide, ratio of amino- to nitroso-products is 26 to 50) [Dick 2005]; 6-deoxypenciclovir -> penciclovir (is catalyzed by AOX1) [Garattini 2008]; 6-mercaptopurine + H2O + O2 -> ? [Garattini 2008]; benzaldehyde + H2O + O2 -> benzoate + H2O2 [Garattini 2008]; N1-methylnicotinamide + H2O + O2 -> N1-methyl-2-pyridone-5-carboxamide + N1-methyl-4-pyridone-3-carboxamide + H2O2 [Garattini 2008, Tayama 2007a]; acetaldehyde + H2O + O2 -> acetic acid + H2O2 [Graessler 2007]; 6-chloroquinazolin-4(3H)-one + H2O + O2 -> 6-chloroquinazoline-2,4(1H,3H)-dione + H2O2 [Alfaro 2009]; 6-methoxyquinazolin-4(3H)-one + H2O + O2 -> 6-methoxyquinazoline-2,4(1H,3H)-dione + H2O2 [Alfaro 2009]; 6-methylquinazolin-4(3H)-one + H2O + O2 -> 6-methylquinazoline-2,4(1H,3H)-dione + H2O2 [Alfaro 2009]; no substrate: 6-nitroquinazoinone [Alfaro 2009]; quinazolin-4(3H)-one + H2O + O2 -> quinazoline-2,4(1H,3H)-dione + H2O2 [Alfaro 2009]; (+/-)-4-(4-cyanoanilino)-5,6-dihydro-7-hydroxy-7H-cyclopenta-[d]-pyrimidine + H2O + O2 -> ? (i.e. RS-8359) [Zientek 2010]; 6-benzylguanine + H2O + O2 -> ? [Zientek 2010]; 6-deoxypenciclovir + H2O + O2 -> ? [Zientek 2010]; carbazeran + H2O + O2 -> ? [Zientek 2010]; methotrexate + H2O + O2 -> ? [Zientek 2010]; N-[(2'-dimethylamino)ethyl]acridine-4-carboxamide + H2O + O2 -> ? [Zientek 2010]; PF-4217903 + H2O + O2 -> ? [Zientek 2010]; PF-945863 + H2O + O2 -> ? [Zientek 2010]; XK-469 + H2O + O2 -> ? [Zientek 2010]; zaleplon + H2O + O2 -> ? [Zientek 2010]; zoniporide + H2O + O2 -> ? [Zientek 2010]; zoniporide + H2O + O2 -> 2-oxozoniporide + H2O2 (i.e. 1-(quinolin-5-yl)-5-cyclopropyl-1H-pyrazole-4-carbonyl guanidine) [Dalvie 2010]; BIBX1382 + H2O + O2 -> BIBU1476 + ? (high hepatic clearance of 17 to 18 ml/(min * kg); product: product identification by high-resolution mass spectrometry) [Hutzler 2012]; carbazeran + H2O + O2 -> carbazeran phthalazinone + ? (high hepatic clearance of 17 to 18 ml/(min * kg); product: product identification by high-resolution mass spectrometry) [Hutzler 2012]
Substrates and products in Homo sapiens: hepatic clearance for substrates of aldehyde oxidase i.e. BIBX1382, carbazeran, O6-benzylguanine, zaleplon, and XK-469 is investigated using cryopreserved hepatocytes; product: confirmation of aldehyde oxidase mediated metabolism via incubations in the presence of water containing the 18-O isotope and corresponding isotope patterns in mass spectra [Hutzler 2012]; O6-benzylguanine + H2O + O2 -> O6-benzyl-8-oxoguanine + ? (hepatic clearance of 11.2 to 12.8 ml/(min * kg); product: product identification by high-resolution mass spectrometry) [Hutzler 2012]; XK-469 + H2O + O2 -> 3-oxo-XK-469 + ? (hepatic clearance less than 4.3 ml/(min * kg); product: product identification by high-resolution mass spectrometry) [Hutzler 2012]; zaleplon + H2O + O2 -> 5-oxozaleplon + ? (hepatic clearance less than 4.3 ml/(min * kg); product: product identification by high-resolution mass spectrometry) [Hutzler 2012]; N-[(2-dimethylamino)ethyl]acridine-4-carboxamide + H2O + O2 -> DACA-9(10H)-acridone + H2O2 (N-[(2-dimethylamino)ethyl]acridine-4-carboxamide i.e. DACA, an experimental antitumor agent) [Barr 2013]; methotrexate + H2O + O2 -> 7-hydroxymethotrexate + H2O2 [Choughule 2015]; O6-benzylguanine + H2O + O2 -> O6-benzyl-8-oxoguanine + ? [Barr 2015]; 2-fluoro-N-methyl-4-[7-(6-quinolinylmethyl)imidazo[1,2-b][1,2,4]triazin-2-yl]benzamide + H2O + O2 -> ? (i.e. c-met inhibitor capmatinib) [Xu 2017a]; 5-bromo-N-(4,5-dihydro-1H-imidazol-2-yl)-6-quinoxalinamine + H2O + O2 -> ? (i.e. brimonidine) [Xu 2017a]; pteridine + H2O + O2 -> ? [Xu 2017a]; quinazoline + H2O + O2 -> ? [Xu 2017a]; phthalazine + H2O + O2 -> 1-phthalazinone + H2O2 [Ferreira 2020, Montefiori 2017, Paragas 2017]; famciclovir + H2O + O2 -> ? + H2O2 [Montefiori 2017]; N-[2-(dimethylamino)ethyl]acridine-4-carboxamide + H2O + O2 -> N-[(2-dimethylamino)ethyl] acridine-4-carboxamide-9(10H)-acridone + H2O2 [Montefiori 2017]; phenanthridine + H2O + O2 -> 6-phenanthridone + H2O2 [Montefiori 2017]; quinazoline + H2O + O2 -> ? + H2O2 [Montefiori 2017]; quinoline + H2O + O2 -> ? + H2O2 [Montefiori 2017]; azelnidipine + H2O + O2 -> ? + H2O2 [Ogiso 2018]; clonazepam + H2O + O2 -> ? + H2O2 [Ogiso 2018]; flunitrazepam + H2O + O2 -> ? + H2O2 [Ogiso 2018]; flutamide + H2O + O2 -> ? + H2O2 [Ogiso 2018]; nifedipine + H2O + O2 -> ? + H2O2 [Ogiso 2018]; nilutamide + H2O + O2 -> ? + H2O2 [Ogiso 2018]; nimesulide + H2O + O2 -> ? + H2O2 [Ogiso 2018]; nimetazepam + H2O + O2 -> ? + H2O2 [Ogiso 2018]; nimodipine + H2O + O2 -> ? + H2O2 [Ogiso 2018]
Substrates and products in Homo sapiens: 5-nitroquinoline + H2O + O2 -> 2-oxo-5-nitroquinoline + 5-aminoquinoline + 2-oxo-5-aminoquinoline [Paragas 2017]; N-(2-(dimethylamino)ethyl)acridine-4-carboxamide + H2O + O2 -> N-[(2-dimethylamino)ethyl] acridine-4-carboxamide-9(10H)-acridone + H2O2 [Paragas 2017]; 2-[(6-[[6-(1-methyl-1H-pyrazol-4-yl)[1,2,4]triazolo[4,3-a]pyridin-3-yl]sulfanyl]quinolin-3-yl)amino]ethan-1-ol + H2O + O2 -> ? + H2O2 [Zhang 2018]; 6-[[6-(1-methyl-1H-pyrazol-4-yl)[1,2,4]triazolo[4,3-a]pyridin-3-yl]sulfanyl]-N-(oxetan-3-yl)quinolin-3-amine + H2O + O2 -> ? + H2O2 [Zhang 2018]; 6-[[6-(1-methyl-1H-pyrazol-4-yl)[1,2,4]triazolo[4,3-a]pyridin-3-yl]sulfanyl]-N-(oxolan-3-yl)quinolin-3-amine + H2O + O2 -> ? + H2O2 [Zhang 2018]; 6-[[6-(1-methyl-1H-pyrazol-4-yl)[1,2,4]triazolo[4,3-a]pyridin-3-yl]sulfanyl]-N-[(oxolan-3-yl)methyl]quinolin-3-amine + H2O + O2 -> ? + H2O2 [Zhang 2018]; 6-[[6-(1-methyl-1H-pyrazol-4-yl)[1,2,4]triazolo[4,3-a]pyridin-3-yl]sulfanyl]quinoline + H2O + O2 -> ? + H2O2 [Zhang 2018]
Cofactors in Homo sapiens: FAD [Al-Salmy 2001, Zientek 2010]; molybdopterin [Alfaro 2009]; molybdenum cofactor (during the displacement of the products away from the Moco, the transfer of electrons from the catalytic site to the FAD site is proton-coupled. The most favorable and fastest pathway for the enzyme to complete its catalytic cycle is that with MoV and a deprotonated SH ligand of the Moco with the FAD molecule converted to its semiquinone form, FADH radical) [Ferreira 2020]
Metals and ions in Homo sapiens: Fe2+ (2 Fe/S iron centres) [Al-Salmy 2001]; Mo5+ [Al-Salmy 2001]
Activators (+) in Homo sapiens: aldehyde oxidase activity rapidly increases with age up to about one year after birth [Garattini 2008]; significant correlations between aldehyde oxidase activity and various growth indices like age, body weight, body surface area, and liver volume. Aldehyde oxidase activity rapidly increases with increase of age up to about 1 year. No differences in sex, but individual variation of developmental changes in aldehyde oxidase activity among monozygotic twins [Tayama 2007a]; hydralazine (stimulation of activity at high and low concentrations) [Nirogi 2014]
Inhibitors (-) in Homo sapiens: menadione [Al-Salmy 2001, Garattini 2008, Barr 2013]; amitriptyline (0.00026 mM, 50% inhibition) [Obach 2004]; amlodipine (0.0055 mM, 50% inhibition) [Obach 2004]; amodiaquine (0.00074 mM, 50% inhibition) [Obach 2004]; chlorpromazine (0.00057 mM, 50% inhibition) [Obach 2004]; clomipramine (0.00048 mM, 50% inhibition) [Obach 2004]; clozapine (0.0044 mM, 50% inhibition) [Obach 2004]; cyclobenzaprine (0.0031 mM, 50% inhibition) [Obach 2004]; domperidone (0.0030 mM, 50% inhibition) [Obach 2004]; erythromycin (0.015 mM, 50% inhibition) [Obach 2004]; estradiol (0.00029 mM, 50% inhibition) [Obach 2004]; ethinyl estradiol (0.00057 mM, 50% inhibition) [Obach 2004]; felodipine (0.00030 mM, 50% inhibition) [Obach 2004]; ketoconazole (0.0035 mM, 50% inhibition) [Obach 2004]; loperamide (0.010 mM, 50% inhibition) [Obach 2004]; loratidine (0.00049 mM, 50% inhibition) [Obach 2004]; loxapine (0.0023 mM, 50% inhibition) [Obach 2004]; maprotiline (0.0014 mM, 50% inhibition) [Obach 2004]; menadione (0.00020 mM, 50% inhibition) [Obach 2004]; metoclopramide (0.031 mM, 50% inhibition) [Obach 2004]; norclomipramine (0.00060 mM, 50% inhibition) [Obach 2004]; nortriptyline (0.00085 mM, 50% inhibition) [Obach 2004]; olanzapine (0.0060 mM, 50% inhibition) [Obach 2004]; ondansetron (0.0021 mM, 50% inhibition) [Obach 2004]; perphenazine (0.00003 mM, 50% inhibition) [Obach 2004]; promazine (0.0016 mM, 50% inhibition) [Obach 2004]; Promethazine (0.00051 mM, 50% inhibition) [Obach 2004]; propafenone (0.0025 mM, 50% inhibition) [Obach 2004]; quetiapine (0.0014 mM, 50% inhibition) [Obach 2004]; Quinacrine (0.0033 mM, 50% inhibition) [Obach 2004]; raloxifene (0.000003 mM, 50% inhibition) [Obach 2004]; salmeterol (0.0099 mM, 50% inhibition) [Obach 2004]; tacrine (0.0050 mM, 50% inhibition) [Obach 2004]; tamoxifen (0.0022 mM, 50% inhibition) [Obach 2004]; thioridazine (0.00016 mM, 50% inhibition) [Obach 2004]; Trifluperazine (0.00024 mM, 50% inhibition) [Obach 2004]; verapamil (0.0035 mM, 50% inhibition) [Obach 2004]; 5-benzylacyclouridine (50% inhibition at about 0.25 mM) [Klecker 2006]; raloxifene (50% inhibition at about 8 nM) [Klecker 2006]; beta-carboline [Garattini 2008]; chlorpromazine [Garattini 2008, Barr 2013]; estradiol [Garattini 2008]; ethinyl estradiol [Garattini 2008, Barr 2013]; raloxifene [Garattini 2008, Barr 2013]; tamoxifen [Garattini 2008]; siRNA (knock-down of AOX1 in HepG2 cells, significantly reduces ABCA1-dependent lipid efflux and enhances phagocytic uptake of microspheres similar to ABCA1 deficiency, without affecting ABCA1 mRNA and protein levels) [Sigruener 2007]
Inhibitors (-) in Homo sapiens: fenofibrate (in mature adipocytes, enzyme expression is reduced in presence of 50 microM fenofibrate) [Weigert 2008]; palmitic acid (enzyme expression is reduced in 3T3-L1 cells differentiated in presence of 400 microM palmitic acid) [Weigert 2008]; menadione (specific inhibitor of aldehyde oxidase) [Dalvie 2010]; raloxifene (specific inhibitor of aldehyde oxidase, complete inhibition at 0.01 mM) [Dalvie 2010]; hydralazine (upon coincubation of BIBX1382, carbazeran, and O6-benzylguanine with 50 microM hydralazine, metabolic clearance is substantially attenuated) [Hutzler 2012]; beta-estradiol [Barr 2013]; clozapine [Barr 2013]; domperidone [Barr 2013]; hydralazine (100 microM reduces enzyme activity by as much as 96%) [Barr 2013]; addition of 100 microM allopurinol has no significant effect on enzyme activity [Barr 2013]; epigallocatechin [Barr 2015]; epigallocatechin gallate (competitive) [Barr 2015]; quercetin (mixed type inhibition) [Barr 2015]; estradiol (uncompetitive, with no inhibition towards the tested CYP450 enzymes) [Nirogi 2014]; quetiapine (additionally shows inhibition towards the major CYP450 enzymes tested) [Nirogi 2014]; raloxifene (additionally acts as non-specific inhibitor of all major tested CYP450 enzymes) [Nirogi 2014]; allopurinol (does not affect the extent of the oxidation reactions of 5-nitroquinoline but instead increases the amount of reductive metabolite produced by around 60%) [Paragas 2017]; hydralazine (inhibits all three reactions of 5-nitroquinoline) [Paragas 2017]
Ki in Homo sapiens: 0.0003-0.0086 mM for menadione [Al-Salmy 2001]; 0.0000023 mM for raloxifene (Ki-value for free enzyme with DACA as substrate, assay at 100 microM concentration, pH 7.4 and 37°C) [Barr 2013]; 0.00043 mM for ethinyl estradiol (Ki-value for free enzyme with DACA as substrate, assay at 100 microM concentration, pH 7.4 and 37°C) [Barr 2013]; 0.00047 mM for menadione (Ki-value for free enzyme with DACA as substrate, assay at 100 microM concentration, pH 7.4 and 37°C) [Barr 2013]; 0.00062 mM for chlorpromazine (Ki-value for free enzyme with DACA as substrate, assay at 100 microM concentration, pH 7.4 and 37°C) [Barr 2013]; 0.00087 mM for beta-estradiol (Ki-value for free enzyme with DACA as substrate, assay at 100 microM concentration, pH 7.4 and 37°C) [Barr 2013]; 0.0012 mM for domperidone (Ki-value for free enzyme with DACA as substrate, assay at 100 microM concentration, pH 7.4 and 37°C) [Barr 2013]; 0.0015 mM for menadione (Ki-value for enzyme-substrate complex with DACA as substrate, assay at 100 microM concentration, pH 7.4 and 37°C) [Barr 2013]; 0.0036 mM for ethinyl estradiol (Ki-value for enzyme-substrate complex with DACA as substrate, assay at 100 microM concentration, pH 7.4 and 37°C) [Barr 2013]; 0.0044 mM for beta-estradiol (Ki-value for enzyme-substrate complex with DACA as substrate, assay at 100 microM concentration, pH 7.4 and 37°C) [Barr 2013]; 0.0051 mM for clozapine (Ki-value for free enzyme with DACA as substrate, assay at 100 microM concentration, pH 7.4 and 37°C) [Barr 2013]; 0.0012 mM for quercetin (Kis value, pH 7.4, 37°C) [Barr 2015]; 0.0028 mM for quercetin (Kii value, pH 7.4, 37°C) [Barr 2015]; 0.34 mM for epigallocatechin gallate (pH 7.4, 37°C) [Barr 2015]
IC50 in Homo sapiens: 0.0000029 mM for raloxifene [Garattini 2008]; 0.0098 mM for menadione (in 25 mM phosphate buffer at 37°C, pH not specified in the publication) [Dalvie 2010]; 12 mM for raloxifene (in 25 mM phosphate buffer at 37°C, pH not specified in the publication) [Dalvie 2010]; 0.00009 mM for raloxifene (pH 7.4, 37°C) [Nirogi 2014]; 0.00062 mM for estradiol (pH 7.4, 37°C) [Nirogi 2014]; 0.00094 mM for quetiapine (pH 7.4, 37°C) [Nirogi 2014]

References:
[Kishore 1980] Kishore, G.S.; Boutwell, R.K. Enzymatic oxidation and reduction of retinal by mouse epidermis (1980), Biochem. Biophys. Res. Commun., 94, 1381-1386.
[Al-Salmy 2001] Al-Salmy, H.S. Individual variation in hepatic aldehyde oxidase activity (2001), IUBMB Life, 51, 249-253.
[Kurosaki 1999] Kurosaki, M.; Demontis, S.; Barzago, M.M.; Garattini, E.; Terao, M. Molecular cloning of the cDNA coding for mouse aldehyde oxidase: tissue distribution and regulation in vivo by testosterone (1999), Biochem. J., 341, 71-80.
[Yoshihara 1997] Yoshihara, S.i.; Tatsumi, K. Purification and characterization of hepatic aldehyde oxidase in male and female mice (1997), Arch. Biochem. Biophys., 338, 29-34.
[Tatsumi 1987] Tatsumi, K.; Ishigai, M. Oxime-metabolizing activity of liver aldehyde oxidase (1987), Arch. Biochem. Biophys., 253, 413-418.
[Kitamura 1984a] Kitamura, S.; Tatsumi, K. Involvement of liver aldehyde oxidase in the reduction of nicotinamide N-oxide (1984), Biochem. Biophys. Res. Commun., 120, 602-606.
[Stanulovic 1971] Stanulovic, M.; Chaykin, S. Aldehyde oxidase: catalysis of the oxidation of N 1 -methylnicotinamide and pyridoxal (1971), Arch. Biochem. Biophys., 145, 27-34.
[Huang 1999] Huang, D.Y.; Furukawa, A.; Ichikawa, Y. Molecular cloning of retinal oxidase/aldehyde oxidase cDNAs from rabbit and mouse livers and functional expression of recombinant mouse retinal oxidase cDNA in E. coli (1999), Arch. Biochem. Biophys., 364, 264-272.
[Al-Salmy 2002] Al-Salmy, H.S. Inter-strain variability in aldehyde oxidase activity in the mouse (2002), Comp. Biochem. Physiol. C, 132, 341-347.
[Kurosaki 2004] Kurosaki, M.; Terao, M.; Barzago, M.M.; Bastone, A.; Bernardinello, D.; Salmona, M.; Garattini, E. The aldehyde oxidase gene cluster in mice and rats. Aldehyde oxidase homologue 3, a novel member of the molybdo-flavoenzyme family with selective expression in the olfactory mucosa (2004), J. Biol. Chem., 279, 50482-50498.
[Vila 2004] Vila, R.; Kurosaki, M.; Barzago, M.M.; Kolek, M.; Bastone, A.; Colombo, L.; Salmona, M.; Terao, M.; Garattini, E. Regulation and biochemistry of mouse molybdo-flavoenzymes. The DBA/2 mouse is selectively deficient in the expression of aldehyde oxidase homologues 1 and 2 and represents a unique source for the purification and characterization of aldehyde oxidase (2004), J. Biol. Chem., 279, 8668-8683.
[Obach 2004] Obach, R.S.; Huynh, P.; Allen, M.C.; Beedham, C. Human liver aldehyde oxidase: inhibition by 239 drugs (2004), J. Clin. Pharmacol., 44, 7-19.
[Klecker 2006] Klecker, R.W.; Cysyk, R.L.; Collins, J.M. Zebularine metabolism by aldehyde oxidase in hepatic cytosol from humans, monkeys, dogs, rats, and mice: influence of sex and inhibitors (2006), Bioorg. Med. Chem., 14, 62-66.
[Dick 2005] Dick, R.A.; Kanne, D.B.; Casida, J.E. Identification of aldehyde oxidase as the neonicotinoid nitroreductase (2005), Chem. Res. Toxicol., 18, 317-323.
[Yamaguchi 2007] Yamaguchi, Y.; Matsumura, T.; Ichida, K.; Okamoto, K.; Nishino, T. Human Xanthine oxidase changes its substrate specificity to aldehyde oxidase type upon mutation of amino acid residues in the active site: roles of active site residues in binding and activation of purine substrate (2007), J. Biochem., 141, 513-524.
[Yang 2005] Yang, Y.M.; Huang, D.Y.; Liu, G.F.; Zhong, J.C.; Du, K.; Li, Y.F.; Song, X.H. Effects of 2,3,7,8-tetrachlorodibenzo-p-dioxin on vitamin A metabolism in mice (2005), J. Biochem. Mol. Toxicol., 19, 327-335.
[Rivera 2005] Rivera, S.P.; Choi, H.H.; Chapman, B.; Whitekus, M.J.; Terao, M.; Garattini, E.; Hankinson, O. Identification of aldehyde oxidase 1 and aldehyde oxidase homologue 1 as dioxin-inducible genes (2005), Toxicology, 207, 401-409.
[Garattini 2008] Garattini, E.; Fratelli, M.; Terao, M. Mammalian aldehyde oxidases: genetics, evolution and biochemistry (2008), Cell. Mol. Life Sci., 65, 1019-1048.
[Tayama 2007a] Tayama, Y.; Miyake, K.; Sugihara, K.; Kitamura, S.; Kobayashi, M.; Morita, S.; Ohta, S.; Kihira, K. Developmental changes of aldehyde oxidase activity in young Japanese children (2007), Clin. Pharmacol. Ther., 81, 567-572.
[Graessler 2007] Graessler, J.; Fischer, S. The dual substrate specificity of aldehyde oxidase 1 for retinal and acetaldehyde and its role in ABCA1 mediated efflux (2007), Horm. Metab. Res., 39, 775-776.
[Sigruener 2007] Sigruener, A.; Buechler, C.; Orso, E.; Hartmann, A.; Wild, P.J.; Terracciano, L.; Roncalli, M.; Bornstein, S.R.; Schmitz, G. Human aldehyde oxidase 1 interacts with ATP-binding cassette transporter-1 and modulates its activity in hepatocytes (2007), Horm. Metab. Res., 39, 781-789.
[Alfaro 2009] Alfaro, J.F.; Joswig-Jones, C.A.; Ouyang, W.; Nichols, J.; Crouch, G.J.; Jones, J.P. Purification and mechanism of human aldehyde oxidase (Aox1) expressed in E. coli (2009), Drug Metab. Dispos., 37, 2393-2398.
[Weigert 2008] Weigert, J.; Neumeier, M.; Bauer, S.; Mages, W.; Schnitzbauer, A.A.; Obed, A.; Groeschl, B.; Hartmann, A.; Schaeffler, A.; Aslanidis, C.; Schoelmerich, J.; Buechler, C. Small-interference RNA-mediated knock-down of aldehyde oxidase 1 in 3T3-L1 cells impairs adipogenesis and adiponectin release (2008), FEBS Lett., 582, 2965-2972.
[Kadam 2008] Kadam, R.; Iyer, K. Isolation of liver aldehyde oxidase containing fractions from different animals and determination of kinetic parameters for benzaldehyde (2008), Indian J. Pharm. Sci., 70, 85-88.
[Schumann 2009] Schumann, S.; Terao, M.; Garattini, E.; Saggu, M.; Lendzian, F.; Hildebrandt, P.; Leimkuehler, S. Site directed mutagenesis of amino acid residues at the active site of mouse aldehyde oxidase AOX1 (2009), PLoS ONE, 4, e5348.
[Zientek 2010] Zientek, M.; Jiang, Y.; Youdim, K.; Obach, R.S. In vitro-in vivo correlation for intrinsic clearance for drugs metabolized by human aldehyde oxidase (2010), Drug Metab. Dispos., 38, 1322-1327.
[Dalvie 2010] Dalvie, D.; Zhang, C.; Chen, W.; Smolarek, T.; Obach, R.S.; Loi, C.M. Cross-species comparison of the metabolism and excretion of zoniporide: contribution of aldehyde oxidase to interspecies differences (2010), Drug Metab. Dispos., 38, 641-654.
[Mahro 2011] Mahro, M.; Coelho, C.; Trincao, J.; Rodrigues, D.; Terao, M.; Garattini, E.; Saggu, M.; Lendzian, F.; Hildebrandt, P.; Romao, M.J.; Leimkuehler, S. Characterization and crystallization of mouse aldehyde oxidase 3: from mouse liver to Escherichia coli heterologous protein expression (2011), Drug Metab. Dispos., 39, 1939-1945.
[Hutzler 2012] Hutzler, J.M.; Yang, Y.S.; Albaugh, D.; Fullenwider, C.L.; Schmenk, J.; Fisher, M.B. Characterization of aldehyde oxidase enzyme activity in cryopreserved human hepatocytes (2012), Drug Metab. Dispos., 40, 267-275.
[Barr 2013] Barr, J.T.; Jones, J.P. Evidence for substrate-dependent inhibition profiles for human liver aldehyde oxidase (2013), Drug Metab. Dispos., 41, 24-29.
[Coelho 2012] Coelho, C.; Mahro, M.; Trincao, J.; Carvalho, A.T.; Ramos, M.J.; Terao, M.; Garattini, E.; Leimkuehler, S.; Romao, M.J. The first mammalian aldehyde oxidase crystal structure: insights into substrate specificity (2012), J. Biol. Chem., 287, 40690-40702.
[Choughule 2015] Choughule, K.V.; Joswig-Jones, C.A.; Jones, J.P. Interspecies differences in the metabolism of methotrexate: An insight into the active site differences between human and rabbit aldehyde oxidase (2015), Biochem. Pharmacol., 96, 288-295.
[Barr 2015] Barr, J.T.; Jones, J.P.; Oberlies, N.H.; Paine, M.F. Inhibition of human aldehyde oxidase activity by diet-derived constituents: structural influence, enzyme-ligand interactions, and clinical relevance (2015), Drug Metab. Dispos., 43, 34-41.
[Cerqueira 2015] Cerqueira, N.M.; Coelho, C.; Bras, N.F.; Fernandes, P.A.; Garattini, E.; Terao, M.; Romao, M.J.; Ramos, M.J. Insights into the structural determinants of substrate specificity and activity in mouse aldehyde oxidases (2015), J. Biol. Inorg. Chem., 20, 209-217.
[Xu 2017a] Xu, Y.; Li, L.; Wang, Y.; Xing, J.; Zhou, L.; Zhong, D.; Luo, X.; Jiang, H.; Chen, K.; Zheng, M.; Deng, P.; Chen, X. Aldehyde oxidase mediated metabolism in drug-like molecules: a combined computational and experimental study (2017), J. Med. Chem., 60, 2973-2982.
[Mahro 2013] Mahro, M.; Bras, N.F.; Cerqueira, N.M.; Teutloff, C.; Coelho, C.; Romao, M.J.; Leimkuehler, S. Identification of crucial amino acids in mouse aldehyde oxidase 3 that determine substrate specificity (2013), PLoS ONE, 8, e82285.
[Nirogi 2014] Nirogi, R.; Kandikere, V.; Palacharla, R.C.; Bhyrapuneni, G.; Kanamarlapudi, V.B.; Ponnamaneni, R.K.; Manoharan, A.K. Identification of a suitable and selective inhibitor towards aldehyde oxidase catalyzed reactions (2014), Xenobiotica, 44, 197-204.
[Ferreira 2020] Ferreira, P.; Cerqueira, N.; Fernandes, P.; Romao, M.; Ramos, M. Catalytic Mechanism of human aldehyde oxidase (2020), ACS Catal., 10, 9276-9286 .
[Montefiori 2017] Montefiori, M.; Jorgensen, F.S.; Olsen, L. Aldehyde oxidase reaction mechanism and prediction of site of metabolism (2017), ACS Omega, 2, 4237-4244 .
[Ogiso 2018] Ogiso, T.; Fukami, T.; Mishiro, K.; Konishi, K.; Jones, J.P.; Nakajima, M. Substrate selectivity of human aldehyde oxidase 1 in reduction of nitroaromatic drugs (2018), Arch. Biochem. Biophys., 659, 85-92 .
[Paragas 2017] Paragas, E.M.; Humphreys, S.C.; Min, J.; Joswig-Jones, C.A.; Jones, J.P. The two faces of aldehyde oxidase Oxidative and reductive transformations of 5-nitroquinoline (2017), Biochem. Pharmacol., 145, 210-217 .
[Kuecuekgoeze 2017] Kuecuekgoeze, G.; Terao, M.; Garattini, E.; Leimkuehler, S. Direct comparison of the enzymatic characteristics and superoxide production of the four aldehyde oxidase enzymes present in mouse (2017), Drug Metab. Dispos., 45, 947-955 .
[Zhang 2018] Zhang, J.W.; Xiao, W.; Gao, Z.T.; Yu, Z.T.; Zhang, J.Y.J. Metabolism of c-Met kinase inhibitors containing quinoline by aldehyde oxidase, electron donating, and steric hindrance effect (2018), Drug Metab. Dispos., 46, 1847-1855 .
[Kuecuekgoeze 2018] Kuecuekgoeze, G.; Leimkuehler, S. Direct comparison of the four aldehyde oxidase enzymes present in mouse gives insight into their substrate specificities (2018), PLoS ONE, 13, e0191819 .